# RNASE2 protein (gene RNASE2, UniProt A5PJY7, BMDBP01754)

Organism: Bos taurus
Type: enzyme
General function: Involved in nucleic acid binding

## Associated metabolites
trans-Aconitic acid